Organism: Arabidopsis thaliana
Source: PlantGSEA

Genes (26):
- ABCB4 (ATP binding cassette subfamily B4)
- ABCG37 (pleiotropic drug resistance 9)
- AGL19 (AGAMOUS-like 19)
- ANL2 (Homeobox-leucine zipper family protein / lipid-binding START domain-containing protein)
- ARF16 (auxin response factor 16)
- AUX1 (Transmembrane amino acid transporter family protein)
- BOR1 (HCO3- transporter family)
- CLE1 (CLAVATA3/ESR-RELATED 1)
- CLE16 (CLAVATA3/ESR-RELATED 16)
- CLE18 (CLAVATA3/ESR-RELATED 18)
- D6PK (D6 protein kinase)
- DOT2 (SART-1 family)
- EXO70D2 (exocyst subunit exo70 family protein D2)
- EXO70D3 (exocyst subunit exo70 family protein D3)
- EXO70H7 (exocyst subunit exo70 family protein H7)
- FEZ (NAC (No Apical Meristem) domain transcriptional regulator superfamily protein)
- NAC015 (NAC domain containing protein 15)
- NAC070 (NAC domain containing protein 70)
- NAC102 (NAC domain containing protein 102)
- NIP5;1 (NOD26-like intrinsic protein 5;1)
- PEN3
- RABA3 (RAB GTPase homolog A3)
- SMB (NAC (No Apical Meristem) domain transcriptional regulator superfamily protein)
- UGE1 (UDP-D-glucose/UDP-D-galactose 4-epimerase 1)
- UGE2 (UDP-D-glucose/UDP-D-galactose 4-epimerase 2)
- WOX13 (WUSCHEL related homeobox 13)

Gene list: LATERAL_ROOT_CAP
PO:0020131 lateral root cap
Authors: TAIR workers
Collection: PO
